Organism: Homo sapiens

Receptors in cell-cell communication lists:
1. LRP1 (Prolow-density lipoprotein receptor-related protein 1): listed by CellPhoneDB (via LIANA), LIANA consensus, NicheNet v2

Ligand: ERFE
Protein name: Erythroferrone